Organism: Homo sapiens
Source: TRRUST v2
Content: regulatory links found by sentence-based text mining and checked by hand

Targets, direction not stated (1):
- MMP2 (matrix metallopeptidase 2): PMID 15781633

Transcription factor: SSX2 (SSX family member 2)
